Hyperphenylalaninemia Due to Guanosine Triphosphate Cyclohydrolase Deficiency (SMP0000487, PW000463)

Organism: Homo sapiens
Category: Metabolite Pathway / Disease

Summary
Hyperphenylalaninemia is the high presence of phenylalanine in the system/blood caused by a genetic mutation. In this case a missense error in the gene which encodes GTP cyclohydrolase. Consequently, this form of hyperphenylalaninemia is also called GTP cyclohydrolase I deficiency and/or dopa-responsive dystonia. It is an autosomal recessive mutation. The mutation results in a reduction in the production of BH4 which is a necessary component in the reaction which transforms phenylalanine to other products in the body. Common symptoms include: abnormality of eye mpvement, choreoathetosis, dysphagia, dystonia, excessive salivation, hypekinesis, lethargy, limb hyptertonia, seizures, tremor, among others.

Reactions and transport
1. Guanosine triphosphate + Water => Formic acid + Formamidopyrimidine nucleoside triphosphate; catalysed by GTP cyclohydrolase (GCH1, GCHFR); EC 3.5.4.16; in Cytosol
2. Formamidopyrimidine nucleoside triphosphate + Water => Formic acid + 2,5-Diaminopyrimidine nucleoside triphosphate; catalysed by GTP cyclohydrolase (GCH1, GCHFR); EC 3.5.4.16; in Cytosol
3. 2,5-Diaminopyrimidine nucleoside triphosphate => 2,5-Diamino-6-(5'-triphosphoryl-3',4'-trihydroxy-2'-oxopentyl)-amino-4-oxopyrimidine; catalysed by GTP cyclohydrolase (GCH1, GCHFR); EC 3.5.4.16; in Cytosol
4. 2,5-Diamino-6-(5'-triphosphoryl-3',4'-trihydroxy-2'-oxopentyl)-amino-4-oxopyrimidine => Dihydroneopterin triphosphate + Water; catalysed by GTP cyclohydrolase (GCH1, GCHFR); EC 3.5.4.16; in Cytosol
5. Transport: Dihydroneopterin triphosphate [Mitochondrial Matrix] => Dihydroneopterin triphosphate [Cytoplasm]
6. Dihydroneopterin triphosphate => Dyspropterin + PPPi; catalysed by 6-pyruvoyl tetrahydrobiopterin synthase (PTS); EC 4.2.3.12; in Cytosol
7. Transport: Dyspropterin [Cytoplasm] => Dyspropterin [Mitochondrial Matrix]
8. Dyspropterin + NADP => 6-Lactoyltetrahydropterin + NADPH; catalysed by Aldose reductase (AKR1B1); EC 1.1.1.21; in Cytosol
9. NAD + 6-Lactoyltetrahydropterin <=> 1-hydroxy-2-Oxopropyl tetrahydropterin + NADH; catalysed by Sepiapterin reductase (SPR); EC 1.1.1.153; in Cytosol
10. 6-Lactoyltetrahydropterin + NADP => Tetrahydrobiopterin + NADPH; catalysed by Sepiapterin reductase (SPR); EC 1.1.1.153; in Cytosol
11. NADP + Tetrahydrobiopterin + Water => 7,8-Dihydroneopterin + NADPH; catalysed by Dihydrofolate reductase (DHFR); EC 1.5.1.3; in Cytosol
12. 7,8-Dihydroneopterin => Neopterin; in Cytosol
13. 7,8-Dihydroneopterin + NADPH => NADP + Sepiapterin; catalysed by Carbonyl reductase [NADPH] 1 (CBR1); in Cytosol
14. 7,8-Dihydroneopterin + NADP => NADPH + Sepiapterin; catalysed by Sepiapterin reductase (SPR); EC 1.1.1.153; in Cytosol
15. NADP + Tetrahydrobiopterin => Dihydrobiopterin + NADPH; catalysed by Dihydropteridine reductase (QDPR); EC 1.5.1.34; in Cytosol
16. 6-Lactoyltetrahydropterin => Sepiapterin; in Cytosol
17. Dyspropterin + NADP => 6-Lactoyltetrahydropterin + NADPH; catalysed by Carbonyl reductase [NADPH] 1 (CBR1); in Cytosol
18. Dyspropterin + NADP => 1-hydroxy-2-Oxopropyl tetrahydropterin + NADPH; catalysed by Sepiapterin reductase (SPR); EC 1.1.1.153; in Cytosol
19. Dyspropterin + NADP => 6-Lactoyltetrahydropterin + NADPH; catalysed by Sepiapterin reductase (SPR); EC 1.1.1.153; in Cytosol

Linked pathways
Purine Metabolism (SMP0000050) via Guanosine triphosphate

Proteins
Dihydrofolate reductase (DHFR, P00374); GTP cyclohydrolase 1 feedback regulatory protein (GCHFR, P30047); Sepiapterin reductase (SPR, P35270); 6-pyruvoyl tetrahydrobiopterin synthase (PTS, Q03393); Carbonyl reductase [NADPH] 1 (CBR1, P16152); Dihydropteridine reductase (QDPR, P09417); Aldose reductase (AKR1B1, P15121); GTP cyclohydrolase 1 (GCH1, P30793)

Metabolites
1-hydroxy-2-Oxopropyl tetrahydropterin; 2,5-Diamino-6-(5'-triphosphoryl-3',4'-trihydroxy-2'-oxopentyl)-amino-4-oxopyrimidine; 2,5-Diaminopyrimidine nucleoside triphosphate; 6-Lactoyltetrahydropterin; 7,8-Dihydroneopterin; Dihydrobiopterin; Dihydroneopterin triphosphate; Dyspropterin; Formamidopyrimidine nucleoside triphosphate; Formic acid; Guanosine triphosphate; NAD; NADH; NADP; NADPH; Neopterin; PPPi; Sepiapterin; Tetrahydrobiopterin; Water

References
PMID 10987649, PMID 7869202, PMID 10770663, PMID 10727395, PMID 19234759, PMID 21550412, PMID 16338639, PMID 1520321, PMID 8068008, PMID 14702039, PMID 16572171